Possible Homo sapiens genes, matched automatically to the figure's text: ADCY5, ADCY10, ADCY6, ADCY3, ADCY4, ADCY7, ADCY8, ADCY9, ADCY1, ADCY2

Caption: Hydration of CO2 into HCO3− inside the cytoplasm occurs naturally and via the carbonic anhydrase activity. HCO3− can enter two pathways: 1) regulating morphogenesis via the activation of the adenylyl cyclase (AC) which results in an increase of cAMP production and activation of the cAMP-PKA pathway 2) integrating metabolic demand which could signal to Rca1p the cells requirement for HCO3− production resulting in the regulation of carbonic anhydrase expression controlling HCO3−synthesis rate.
Paper: The bZIP Transcription Factor Rca1p Is a Central Regulator of a Novel CO2 Sensing Pathway in Yeast. Fabien Cottier, et al. PLoS Pathog. 2012 Jan;8(1):e1002485. PMC3257301, Figure 8
Pathway figure: BZIP Transcription Factor Rca1p Is a Central Regulator of a Novel CO2 Sensing Pathway in Yeast
